Organism: Bacillus subtilis 168
Source: SubtiWiki

Genes in order:
1. ytcI (BSU_29560): unknown
2. ytcJ (BSU_29550): unknown

Operon: ytcI to ytcJ operon
